Organism: Homo sapiens
Source: miRTarBase
Content: experimentally tested microRNA to target interactions; genes are those of the organism named

Repressed targets with strong evidence (56):
- AIFM3 (AIF family member 3): Luciferase reporter assay (site ACCGTAAAATTAAAACGCACAA); QRTPCR, Western blot; Luciferase reporter assay, QRTPCR, Western blot; PMID 22387901, 23618526, 31974607
- ALDH5A1 (aldehyde dehydrogenase 5 family member A1): Luciferase reporter assay, Microarray, qRT-PCR, Western blot; PMID 23028679
- ATG7 (autophagy related 7): Luciferase reporter assay, qRT-PCR, Western blot; PMID 26563733
- BDNF (brain derived neurotrophic factor): 2DGE, immunoprecipitaion, Luciferase reporter assay, Mass spectrometry, Microarray, qRT-PCR, Western blot; Luciferase reporter assay, qRT-PCR, Western blot (site GGAAACAGUCAUUUGCGCACAAC, GGAAACAGUCAUUUGAUAGUGAC); PMID 19826008, 26708520
- BNIP3 (BCL2 interacting protein 3): Luciferase reporter assay, qRT-PCR, Western blot; PMID 23688833
- BRCA2 (BRCA2 DNA repair associated): Luciferase reporter assay, qRT-PCR, Western blotting (site TCTTGCTTTGTCGCCCATGCTGG); PMID 33968986
- BTK (Bruton tyrosine kinase): ChIP-seq, Immunoblot, Luciferase reporter assay, Western blot (site GGAGGAUGUAAAUAGCCGCACAA); PMID 27756747
- CASP8AP2 (caspase 8 associated protein 2): Luciferase reporter assay (site UGUGUUUCUGUAUAUGCACAC); Luciferase reporter assay, Other, westernblotting, qrt-pcr; Luciferase reporter assay, Other, westernblotting, qrt-pcr (site UGUCUACGUCUAUGUAUGCACAC); PMID 19721136, 33088424, 31974607, 33791918
- COL4A2 (collagen type IV alpha 2 chain): Luciferase reporter assay, Microarray, qRT-PCR, Western blot; PMID 23028679
- COXFA4 (cytochrome c oxidase associated subunit FA4): Luciferase reporter assay; Luciferase reporter assay, Microarray, qRT-PCR, Western blot; PMID 23492775, 23028679
- CPEB2 (cytoplasmic polyadenylation element binding protein 2): immunoprecipitaion, Luciferase reporter assay, Microarray, qRT-PCR; immunoprecipitaion, Luciferase reporter assay, Microarray, qRT-PCR, Other, westernblotting (site GUUUCUGUAUAGAAUCGCACAAG); PMID 19826008, 31616934
- DDAH1 (dimethylarginine dimethylaminohydrolase 1): immunoprecipitaion, Luciferase reporter assay, Microarray, qRT-PCR (site CCCCGGTAGCCGGCAAGACCGCACAGGCAAGGCCGATGACTCTGTG); PMID 19826008
- DIMT1 (DIM1 rRNA methyltransferase and ribosome maturation factor): Immunofluorescence, In situ hybridization, Luciferase reporter assay, Microarray, qRT-PCR (site UCAGGAGCCGCAGAGACGCACAA, AGUCGGCGACAGUGUGCGUGUC); Immunofluorescence, In situ hybridization, Luciferase reporter assay, Microarray, qRT-PCR, HITS-CLIP; PMID 25187177, 22473208
- DLEU2L (deleted in lymphocytic leukemia 2 like): Luciferase reporter assay, qRT-PCR, Western blotting (site TCCTGTTCTGCTCCACCACAG); PMID 33968986
- E2F3 (E2F transcription factor 3): Luciferase reporter assay, Western blot; Luciferase reporter assay (site AAACAAAUUGUCUAAACGCACAG); Luciferase reporter assay, Microarray, qRT-PCR, Western blot; PMID 18059191, 21465485, 23028679
- EFNA3 (ephrin A3): Luciferase reporter assay, Western blot, Reporter assay;Other (site ACAGGACCUAUGCAACGCACAG); Luciferase reporter assay (site GACAGGACCUAUGCAACGCACAG); Luciferase reporter assay, Western blot; QRTPCR, Western blot; Luciferase reporter assay, qRT-PCR, Western blot (site AGGACCUAUGCAACGCACAG, GGTGCCAGGCAGGCAUGUACAG); Luciferase reporter assay, Western blotting, qRT-PCR (site ACAGGACCUAUGCAACGCACAG); PMID 18417479, 18539147, 19551852, 23322395, 23618526, 26780211, 36466111
- EHD2 (EH domain containing 2): Luciferase reporter assay, Microarray, qRT-PCR, Western blot; PMID 23028679
- FGFRL1 (fibroblast growth factor receptor like 1): Luciferase reporter assay, Microarray, qRT-PCR, Western blot (site CCAAATGCACGCACACGCACAG, GCCTGAACATACACACGCACAC); Luciferase reporter assay; PMID 21044961, 19782034; Luciferase reporter assay, Western blot, Northern blot, qRT-PCR; PMID 25639884
- FOXN3 (forkhead box N3): Luciferase reporter assay, Microarray, qRT-PCR, Western blot; PMID 23028679, 24038734
- FOXP3 (forkhead box P3): Luciferase reporter assay, qRT-PCR, Western blot; PMID 24316592
- GATA1 (GATA binding protein 1): Luciferase reporter assay, qRT-PCR, Western blotting (site GTAAAGGCGGGAGC, GTGCAGAAAAGAACGC); PMID 34109429
- GPD1L (glycerol-3-phosphate dehydrogenase 1 like): immunoprecipitaion, Luciferase reporter assay, Microarray, qRT-PCR; PMID 19826008
- HIF1A (hypoxia inducible factor 1 subunit alpha): QRTPCR, Western blot; QRTPCR, Western blot, luciferasereporterassay; PMID 23618526, 33919449, 31616934
- HIF3A (hypoxia inducible factor 3 subunit alpha): Luciferase reporter assay, Western blot, qRT-PCR; PMID 24927770
- HOXA1 (homeobox A1): Luciferase reporter assay; PMID 19782034
- HOXA9 (homeobox A9): Luciferase reporter assay; Luciferase reporter assay, Other, westernblotting, qrt-pcr (site CGGACUCCAAAUCUCGGCGAAACACGCCCCU); PMID 19782034, 31875764
- HSD17B1 (hydroxysteroid 17-beta dehydrogenase 1): Luciferase reporter assay, qRT-PCR; PMID 22203747
- IGFBP3 (insulin like growth factor binding protein 3): Luciferase reporter assay, Microarray, qRT-PCR, Western blot; PMID 23028679
- INPP5A (inositol polyphosphate-5-phosphatase A): Luciferase reporter assay, Microarray, qRT-PCR, Western blot; PMID 23028679
- ISCU (iron-sulfur cluster assembly enzyme): Luciferase reporter assay, qRT-PCR, Western blot; Luciferase reporter assay, Western blot (site gaagagcuaugagauacgcacaa); immunoprecipitaion, Microarray, qRT-PCR, Luciferase reporter assay, Western blot, Other, CLASH, HITS-CLIP; PMID 19808020, 21801864, 20436681
- KCMF1 (potassium channel modulatory factor 1): Luciferase reporter assay (site cuuugugugccuccuacgcacaa, cuuugugugccuccuacccagaa); PMID 24980667
- LDHA (lactate dehydrogenase A): Luciferase reporter assay, qRT-PCR; PMID 23064179
- LDHB (lactate dehydrogenase B): Luciferase reporter assay, qRT-PCR; PMID 23064179
- MCM3 (minichromosome maintenance complex component 3): Luciferase reporter assay, Microarray, qRT-PCR, Western blot; PMID 23028679
- MNT (MAX network transcriptional repressor): Luciferase reporter assay, qRT-PCR, Western blot (site GCTGTG, ACGCACGCACACGCACA); QRTPCR, Western blot; PMID 19652553, 23618526
- MRE11 (MRE11 double strand break repair nuclease): Western blot, Other; PMID 19141645
- NCAM1 (neural cell adhesion molecule 1): immunoprecipitaion, Luciferase reporter assay, Microarray, qRT-PCR; PMID 19826008
- NPTX1 (neuronal pentraxin 1): Luciferase reporter assay (site CCCCUGCACACGCACACGCACAC); PMID 18539147
- NTN4 (netrin 4): Luciferase reporter assay, Western blotting, qRT-PCR (site UCAUCUUCUGUACCCACGCAUAA); PMID 38175202
- P4HB (prolyl 4-hydroxylase subunit beta): 2DGE, immunoprecipitaion, Mass spectrometry, Microarray, qRT-PCR, Western blot (site TTGGGATAAACTGGGAGAGACGTACAAGGACCATGAGAACATCGTC); PMID 19826008
- PIM1 (Pim-1 proto-oncogene, serine/threonine kinase): Luciferase reporter assay; PMID 19782034
- PLK1 (polo like kinase 1): Luciferase reporter assay; PMID 27160062
- PTBP3 (polypyrimidine tract binding protein 3): Microarray, qRT-PCR, Western blot; PMID 23024754
- PTPN1 (protein tyrosine phosphatase non-receptor type 1): 2DGE, immunoprecipitaion, Luciferase reporter assay, Mass spectrometry, Microarray, qRT-PCR, Western blot (site GAGAAAGGTTCGTTAAAATGCGCACAATACTGGCCACAAAAAGAAG); PMID 19826008
- PTPN2 (protein tyrosine phosphatase non-receptor type 2): Chip, Luciferase reporter assay, QRTPCR, Western blot; PMID 23579275
- RAD52 (RAD52 DNA repair protein): Luciferase reporter assay, qRT-PCR, Western blot (site CCGGCCCCUCCUGUGACGCACAG, UAUAGCGCUGACCAACGCACAA); Luciferase reporter assay, qRT-PCR, Western blot, immunoprecipitaion, Other, microarray; PMID 19141645, 31468617, 21360638
- SDHD (succinate dehydrogenase complex subunit D): Luciferase reporter assay; Luciferase reporter assay, Microarray, qRT-PCR, Western blot; PMID 23492775, 23028679
- SH3BGRL (SH3 domain binding glutamate rich protein like): Luciferase reporter assay, Microarray, qRT-PCR, Western blot; PMID 23028679
- SMAD2 (SMAD family member 2): Luciferase reporter assay, qRT-PCR, Western blotting (site ACAGUAGUAGUUAUGUGUACAG, ACAGUAUUGUGCUGUUUAUAUACAUUUUUAGUUUGCAUAG); PMID 34109429
- STMN1 (stathmin 1): Immunofluorescence, In situ hybridization, Luciferase reporter assay, Microarray, qRT-PCR (site UGGUAGAAAUACCCAACGCACAA, UGGUAGAAAUACCCAAGGGAGAA); PMID 25187177
- TFRC (transferrin receptor): Immunoblot, Immunohistochemistry, Luciferase reporter assay, qRT-PCR (site AUUCCUGGUUCGGGUGUUACGCACACGUAC); PMID 22896707
- THSD7A (thrombospondin type 1 domain containing 7A): Luciferase reporter assay, qRT-PCR, Western blot; PMID 26796133
- TP53I11 (tumor protein p53 inducible protein 11): Luciferase reporter assay; PMID 19782034
- TWIST1 (twist family bHLH transcription factor 1): Luciferase reporter assay; PMID 28152509
- VMP1 (vacuole membrane protein 1): Luciferase reporter assay, Microarray, Western blot (site UUAGAGAAUUCCCACCGCACAAA, TTAGAGAATTCCCACGCGGCGAA); Luciferase reporter assay, Western blot (site ugugcg, attgac); PMID 22144109, 24632577
- XIST (X inactive specific transcript): immunoprecipitaion, Luciferase reporter assay, Microarray, qRT-PCR (site TGGACATTTATGTGCGTAATCGCACACTGCTCATTCCATGTGAATA, AGTTTGCCCTACTAGCTCCTCGGACAGCTGTAAAGAAGAGTCTCTG); PMID 19826008

Tested and not found to be a functional target (1):
- XPA (XPA, DNA damage recognition and repair factor): Western blot; PMID 19141645

Weak evidence from CLASH, PMID 23622248 (7):
- ACTR1A (actin related protein 1A)
- PFDN2 (prefoldin subunit 2)
- RCC2 (regulator of chromosome condensation 2)
- U2AF2 (U2 small nuclear RNA auxiliary factor 2)
- ESPL1 (extra spindle pole bodies like 1, separase)
- SCN1B (sodium voltage-gated channel beta subunit 1)
- UBA1 (ubiquitin like modifier activating enzyme 1)

Weak evidence from HITS-CLIP, PMID 19536157 (1):
- ASB11 (ankyrin repeat and SOCS box containing 11)

Weak evidence from HITS-CLIP, PMID 22473208 (16):
HMGCS1 MEF2D PSAP DEAF1 ICMT POU2AF1 PPP1R2 CSNK1E MGRN1 TNPO3 FCHSD2 SIN3A RPL22 INSIG1 SIPA1L3 GIT2

Weak evidence from HITS-CLIP, PMID 23313552 (2):
QTMAN SLCO3A1

Weak evidence from HITS-CLIP, PMID 23824327 (1):
- TNRC6B (trinucleotide repeat containing adaptor 6B)

Weak evidence from HITS-CLIP, PMID 24906430 (1):
VAMP4

Weak evidence from HITS-CLIP, PMID 27418678 (9):
ARHGAP35, ERP27, KCNB1, KCNK10, MAF, SSX2, SSX2B, TBC1D16, ZNF618

Weak evidence from PAR-CLIP, HITS-CLIP, PMID 21572407 (1):
RUNX1T1

Weak evidence from PAR-CLIP, PMID 20371350 (2):
- KCNJ6 (potassium inwardly rectifying channel subfamily J member 6)
- DOCK7 (dedicator of cytokinesis 7)

Weak evidence from PAR-CLIP, PMID 21572407 (1):
ESCO2

Weak evidence from PAR-CLIP, PMID 22012620 (1):
- PKIA (cAMP-dependent protein kinase inhibitor alpha)

Weak evidence from PAR-CLIP, PMID 22291592 (1):
ZNF607

Weak evidence from PAR-CLIP, PMID 23446348 (2):
- CNTNAP5 (contactin associated protein family member 5)
- SERTM1 (serine rich and transmembrane domain containing 1)

Weak evidence from PAR-CLIP, PMID 23592263 (3):
- DYRK2 (dual specificity tyrosine phosphorylation regulated kinase 2)
- NFIC (nuclear factor I C)
- MITF (melanocyte inducing transcription factor)

Weak evidence from immunoprecipitaion, Microarray, qRT-PCR, PMID 19826008 (22):
- CDK10 (cyclin dependent kinase 10)
- ABCB9 (ATP binding cassette subfamily B member 9)
- CBX1 (chromobox 1)
- UBQLN1 (ubiquilin 1)
- ATP11C (ATPase phospholipid transporting 11C (ATP11C blood group))
- SMCHD1 (structural maintenance of chromosomes flexible hinge domain containing 1)
- TNPO1 (transportin 1)
- HECTD1 (HECT domain E3 ubiquitin protein ligase 1)
- CLASP2 (cytoplasmic linker associated protein 2)
- SEH1L (SEH1 like nucleoporin)
- PTAR1 (protein prenyltransferase alpha subunit repeat containing 1)
- NIPBL (NIPBL cohesin loading factor)
- CHD9 (chromodomain helicase DNA binding protein 9)
- DENND6A (DENN domain containing 6A)
- MDGA1 (MAM domain containing glycosylphosphatidylinositol anchor 1)
- MID1IP1 (MID1 interacting protein 1)
- SERTAD2 (SERTA domain containing 2)
- ELK3 (ETS transcription factor ELK3)
- HOXA3 (homeobox A3)
- APC (APC regulator of Wnt signaling pathway)
- MIB1 (MIB E3 ubiquitin protein ligase 1)
- MYORG (myogenesis regulating glycosidase)

Weak evidence from immunoprecipitaion, qRT-PCR, PMID 19826008 (1):
ACVR1B

microRNA: hsa-miR-210-3p
